Enzyme: phenylalanine aminomutase (D-beta-phenylalanine-forming)
EC 5.4.3.11
Class: Isomerases > Intramolecular transferases > Transferring amino groups
Systematic name: L-phenylalanine 2,3-aminomutase [(S)-3-amino-3-phenylpropanoate-forming]
Also called: admH (gene name); L-phenylalanine 2,3-aminomutase [(S)-3-amino-3-phenylpropanoate]

Reaction:
  L-phenylalanine = D-beta-phenylalanine

Reactions in KEGG:
  L-Phenylalanine <=> D-beta-Phenylalanine (R10287)

Substrates:
  L-phenylalanine

Products:
  D-beta-phenylalanine

Comment:
  The enzyme from the bacterium Pantoea agglomerans produces D-beta-phenylalanine, an intermediate in the biosynthesis of the polyketide non-ribosomal antibiotic andrimid. The enzyme contains the cofactor 3,5-dihydro-5-methylidene-4H-imidazol-4-one (MIO), which is formed autocatalytically by cyclization and dehydration of the three amino-acid residues alanine, serine and glycine. cf. EC 5.4.3.10, phenylalanine aminomutase (L-beta-phenylalanine-forming).

History:
  EC 5.4.3.11 created 2013

References:
  Ratnayake ND et al. Stereochemistry and mechanism of a microbial phenylalanine aminomutase. J Am Chem Soc 133:8531-3 (2011) PMID:21561099
